# Mitogen-activated protein kinase kinase kinase 11 (gene MAP3K11, UniProt Q16584, HMDBP08747, locus 11q13.1-q13.3); also called Mixed lineage kinase 3, Src-homology 3 domain-containing proline-rich kinase

Organism: Homo sapiens
EC: 2.7.11.25
Location: Cytoplasm; cytoskeleton; centrosome
General function: Involved in protein kinase activity
Specific function: Activates the JUN N-terminal pathway. Required for serum-stimulated cell proliferation and for mitogen and cytokine activation of MAPK14 (p38), MAPK3 (ERK) and MAPK8 (JNK1). Plays a role in mitogen-stimulated phosphorylation and activation of BRAF, but does not phosphorylate BRAF directly. Influences microtubule organization during the cell cycle
Domains: Pkinase_Tyr (PF07714), SH3_2 (PF07653)

## Associated metabolites
Magnesium; Adenosine triphosphate; ADP

## Gene Ontology
Function: protein serine/threonine kinase activity; protein kinase activity; transferase activity; transferase activity, transferring phosphorus-containing groups; kinase activity; nucleoside binding; purine nucleoside binding; adenyl nucleotide binding; adenyl ribonucleotide binding; atp binding; catalytic activity; binding
Process: protein amino acid phosphorylation; metabolic process; phosphorus metabolic process; cellular metabolic process; phosphorylation; phosphate metabolic process

## References
PMID 15489334, PMID 18669648, PMID 19690332, PMID 18691976, PMID 19369195, PMID 17924679, PMID 16964243, PMID 17344846, PMID 17192257, PMID 8195146, PMID 8183572, PMID 9829970, PMID 11053428, PMID 11969422, PMID 12529434, PMID 15258589